rhamnulokinase
KEGG ortholog K00848
Symbol: rhaB
EC: 2.7.1.5

Reactions catalysed:
  ATP + L-Xylulose <=> ADP + L-Xylulose 1-phosphate (R01902)
  ATP + L-Rhamnulose <=> ADP + L-Rhamnulose 1-phosphate (R03014)

Pathways:
  Pentose and glucuronate interconversions (map00040)
  Fructose and mannose metabolism (map00051)
  Metabolic pathways (map01100)
  Microbial metabolism in diverse environments (map01120)

Functional classification:
  Enzymes > 2. Transferases > 2.7  Transferring phosphorus-containing groups > 2.7.1  Phosphotransferases with an alcohol group as acceptor > 2.7.1.5  rhamnulokinase

Genes in model organisms:
  Escherichia coli K-12 MG1655: rhaB
  Bacillus subtilis subsp. subtilis 168: yulC

Cross-references:
  COG: COG1070
  GO: 0008993

References:
  Moralejo P et al. Sequencing and characterization of a gene cluster encoding the enzymes for L-rhamnose metabolism in Escherichia coli. J Bacteriol 175:5585-94 (1993) PMID:8396120
  Grueninger D and Schulz GE. Structure and reaction mechanism of L-rhamnulose kinase from Escherichia coli. J Mol Biol 359:787-97 (2006) doi:10.1016/j.jmb.2006.04.013
